cardiolipin biosynthesis II

Organism: Arabidopsis thaliana
Source: AraCyc PMN 17

Steps:
1. a CDP-diacylglycerol + sn-glycerol 3-phosphate => CMP + 1-(3-sn-phosphatidyl)-sn-glycerol 3-phosphate + H+ (EC 2.7.8.5; PHOSPHAGLYPSYN-RXN)
   enzyme: phosphatidylglycerolphosphate synthase, encoded by pgps2 (AT3G55030); activated by Triton X-100; inhibited by Ca2+; evidence: PMID 12609031, 11741606. Note: In plant cells, phosphatidylglycerolphosphate synthase (PGPS) is located in mitochondria, plastids, and ER. Two PGPS have been characterized from Arabidopsis, PGPS1 and PGPS2. PGPS1 is dual-targeted to mitochondria and plastids[PMID 12609031], whereas PGPS2 is mainly found in the microsome fraction. Nonetheless, the two isozymes have similar properties. Both have a pH optimum of 8.5, a requirement for divalent cation, and very similar Kms for substrates in the micromolar range. Triton X-100 stimulates enzyme activity for both isozymes. The two isozymes are more active with CDP-dipalmitoylglycerol than with CDP-dioleoylglycerol.
2. 1-(3-sn-phosphatidyl)-sn-glycerol 3-phosphate + H2O => an L-1-phosphatidyl-sn-glycerol + phosphate (EC 3.1.3.27; PGPPHOSPHA-RXN)
   enzyme: phosphatidylglycerophosphatase, encoded by AT3G58830, AT5G56610, AT2G35680
3. a CDP-diacylglycerol + an L-1-phosphatidyl-sn-glycerol => a cardiolipin + CMP + H+ (EC 2.7.8.41; RXN-8141)
   enzyme: cardiolipin synthase, encoded by AT4G04870; inhibited by Triton X-100
   enzyme: cardiolipin synthase (CMP-forming), encoded by AT3G45740

Genes (7): PGPS2, AT3G58830, AT5G56610, AT2G35680, CLS, AT3G45740, PGP1

Identifier: PWY-5269
Pathway class: Cardiolipin Biosynthesis
References: PMID 15811335, 12232283, 12609031, 11741606

Summary:
Supporting evidence for this pathway in Arabidopsis thaliana col: This pathway is on the list of Common Viridiplantae Pathways (CVP) generated for the COMET project, which includes pathways that are thought to be present in all or most Viridiplantae species including algae. All UPP pathways are automatically imported into databases regardless of Pathologic predictions. Summary from MetaCyc: Cardiolipin is an anionic membrane phospholipid. Along with phosphatidylglycerol, the anionic lipids are important for the biogenesis and function of membranes. Cardiolipin is present in the plasma membrane of bacteria and in the mitochondrial membrane in eukaryotes. A main difference exists between bacterial and eukaryotic cardiolipin biosynthesis; In bacteria cardiolipin is formed by the condensation of two molecules of phosphatidylglycerol, while in eukaryotes it is formed from one molecule of CDP-diacylglycerol and one molecule of phosphatidylglycerol. In all eukaryotes, cardiolipin biosynthesis occurs in the inner mitochondrial membrane [PMID 15811335]. In mung bean mitochondria, the phosphatidylglycerolphosphate phosphatase activity is much higher than the phosphatidylglycerolphosphate synthase activity, resulting in a quick turn over of phosphatidylglycerolphosphate to phosphatidylglycerol [PMID 12232283]. In fact, phosphatidylglycerolphosphate is not detected in mitochondrial membranes of mung beans. It is noteworthy that, in addition to being synthesized in mitochondria, phosphatidylglycerol may also be imported from the endoplasmic reticulum to serve as the cardiolipin precursor [PMID 12609031]. The reaction catalyzed by phosphatidylglycerolphosphate synthase is the rate-limiting step of cardiolipin biosynthesis.
